References for The Branched Chain Amino Acid Exporter (LIV-E) Family (TC 2.A.78)

Belitsky, B.R., M.C.U. Gustafsson, A.L. Sonenshein, and C. von Wachenfeldt. (1997). An lrp-like gene of Bacillus subtilis involved in branched-chain amino acid transport. J. Bacteriol. 179: 5448-5457.
Kennerknecht, N., H. Sahm, M.R. Yen, M. Patek, M.H. Saier, Jr., and L. Eggeling. (2002). Export of L-isoleucine from Corynebacterium glutamicum: a two-gene-encoded member of a new translocator family. J. Bacteriol. 184: 3947-3956.
Trötschel, C., D. Deutenberg, B. Bathe, A. Burkovski, and R. Krämer. (2005). Characterization of methionine export in Corynebacterium glutamicum. J. Bacteriol. 187: 3786-3794.